Caption: Growth factor-induced AKT signaling pathway upregulates acetyl-CoA production and phosphorylates histone modifying enzymes such as p300 and EZH2 to enhance histone acetylation on chromatin. The enzymes involved in the pathways are in bold. P in green dots denotes for phosphorylation-mediated regulation. Ac and Me refer to acetylation and methylation, respectively. GLUT1; glucose transporter 1, HK1; hexose kinase 1, PFK1/2; phosphofructokinase 1/2, RTKs; receptor tyrosine kinases, PI3K; phosphoinositide 3-kinae, ACL; ATP-citrate lyase, EZH2; enhancer of zeste homolog 2.
Paper: Cooperative Instruction of Signaling and Metabolic Pathways on the Epigenetic Landscape. Jung-Ae Kim. Mol Cells. 2018 Apr 30;41(4):264-270. PMC5935095, Fig. 1
Pathway figure: AKT signaling pathway and acetyl-CoA metabolism to promote histone acetylation
